Pathway figure: Overview of metabolic and transcriptomic responses of the polymyxin-susceptible PAK strain (A) and polymyxin-resistant PAKpmrB6 strain (B) to polymyxin B treatment
Paper: Comparative Metabolomics and Transcriptomics Reveal Multiple Pathways Associated with Polymyxin Killing in Pseudomonas aeruginosa. Mei-Ling Han, et al. mSystems. 2019 Jan-Feb;4(1):e00149-18. PMC6325167, F9

Caption: Overview of metabolic and transcriptomic responses of the polymyxin-susceptible PAK strain (A) and polymyxin-resistant PAKpmrB6 strain (B) to polymyxin B treatment. In strain PAK, polymyxin B (4 mg/liter) significantly upregulated the PmrAB regulatory system and related genes, resulting in the increased L-Ara4N synthesis. Meanwhile, polymyxin B induced severe oxidative stress and osmotic imbalance and significantly decreased metabolite levels related to LPS and peptidoglycan synthesis in the wild-type PAK strain. In contrast, in strain PAKpmrB6, 4 mg/liter polymyxin B did not activate the PmrAB system and related genes; therefore, the L-Ara4N synthesis pathway was not affected. Moreover, polymyxin B significantly elevated the metabolites associated with LPS and peptidoglycan synthesis pathways in the polymyxin-resistant PAKpmrB6 strain. In addition, polymyxin B induced osmotic stress in both PAK and PAKpmrB6 strains. It is also notable that in both strains, a high concentration of polymyxin B (8× MIC) significantly decreased fatty acid and phospholipid levels but increased lipoamino acid levels. The red and blue arrows indicate that the levels of metabolites were significantly increased and decreased, respectively (fold change > 2, P < 0.05, FDR < 0.05, Student’s t test).
